5-methyl-2-thiouridine(54) in tRNA (cpd42447) in ModelSEED biochemistry

Formed in:
- H2O + ATP + 5-methyluridine(54) in tRNA + [TtuB sulfur-carrier protein]-Gly-NH-CH2-C(O)SH <=> PPi + AMP + 2 H+ + [TtuB sulfur-carrier protein]-C-terminal Gly-Gly + 5-methyl-2-thiouridine(54) in tRNA (rxn53354)
- ATP + H2S + 5-methyluridine(54) in tRNA <=> PPi + AMP + 5-methyl-2-thiouridine(54) in tRNA (rxn53843)